microRNA: hsa-miR-23a-5p
Species: Homo sapiens
Database: DIANA-TarBase

Experimentally supported targets (41):
- BLTP2 (bridge-like lipid transfer protein family member 2)
- COL1A1 (collagen type I alpha 1 chain)
- DHCR24 (24-dehydrocholesterol reductase)
- ERC1 (ELKS/RAB6-interacting/CAST family member 1)
- FAM222B (family with sequence similarity 222 member B)
- HCFC1 (host cell factor C1)
- IREB2 (iron responsive element binding protein 2)
- IWS1 (interacts with SUPT6H, CTD assembly factor 1)
- KDM6B (lysine demethylase 6B)
- KIF23 (kinesin family member 23)
- LCOR (ligand dependent nuclear receptor corepressor)
- LPP (LIM domain containing preferred translocation partner in lipoma)
- MACC1 (MET transcriptional regulator MACC1)
- MCM4 (minichromosome maintenance complex component 4)
- NCAPD2 (non-SMC condensin I complex subunit D2)
- PCNX1 (pecanex 1)
- PEDS1-UBE2V1 (PEDS1-UBE2V1 readthrough)
- POLD4 (DNA polymerase delta 4, accessory subunit)
- PRPF3 (pre-mRNA processing factor 3)
- RAD23B (RAD23 nucleotide excision repair protein B)
- RHOB (ras homolog family member B)
- RP11-247C2.2
- SEC31A (SEC31 homolog A, COPII component)
- SF1 (splicing factor 1)
- SMAD2 (SMAD family member 2)
- SNRPD2 (small nuclear ribonucleoprotein D2 polypeptide)
- SOX9 (SRY-box transcription factor 9)
- SQSTM1 (sequestosome 1)
- SRPRA (SRP receptor subunit alpha)
- TMEM87B (transmembrane protein 87B)
- TNFAIP3 (TNF alpha induced protein 3)
- TNRC6C (trinucleotide repeat containing adaptor 6C)
- TRAPPC12 (trafficking protein particle complex subunit 12)
- TRAPPC3 (trafficking protein particle complex subunit 3)
- TRIB1 (tribbles pseudokinase 1)
- ZC3H11A (zinc finger CCCH-type containing 11A)
- ZFP36L1 (ZFP36 like 1 zinc finger CCCH-type)
- ZKSCAN5 (zinc finger with KRAB and SCAN domains 5)
- ZNF12 (zinc finger protein 12)
- ZNF230 (zinc finger protein 230)
- ZSWIM4 (zinc finger SWIM-type containing 4)
